Pathway: LPS lipid A biosynthesis
Organism: Cereibacter sphaeroides (strain ATCC 17025 / ATH 2.4.3) (Rhodobacter sphaeroides)

Class: Bacterial outer membrane biogenesis

Member: Bifunctional protein GlmU, gene glmU (Rsph17025_2016), UniProt A4WU43, EC 2.7.7.23, 2.3.1.157
  alpha-D-glucosamine 1-phosphate + acetyl-CoA = N-acetyl-alpha-D-glucosamine 1-phosphate + CoA + H(+) [RHEA:13725]
  N-acetyl-alpha-D-glucosamine 1-phosphate + UTP + H(+) = UDP-N-acetyl-alpha-D-glucosamine + diphosphate [RHEA:13509]
  Cofactors: Mg(2+)
  Location: Cytoplasm
  Evidence for the pathway: by sequence model
